Organism: Escherichia coli K-12 MG1655
Source: ECMDB

Proteins
Transketolase 1 (tktA, b2935, P27302); Transketolase 2 (tktB, b2465, P33570)

Metabolites
D-Glyceraldehyde 3-phosphate; D-Ribose-5-phosphate; D-Sedoheptulose 7-phosphate; Xylulose 5-phosphate

Reactions of these enzymes among the pathway's metabolites
1. Xylulose 5-phosphate + D-Ribose-5-phosphate <=> D-Sedoheptulose 7-phosphate + D-Glyceraldehyde 3-phosphate; enzyme: Transketolase 1 (tktA), Transketolase 2 (tktB)

Pathway: Biosynthesis of ansamycins (ec01051)